MNXR163910: anthocyanidin synthase

Reaction: 2-oxoglutarate + O2 + a (2R,3S,4S)-leucoanthocyanidin = CO2 + succinate + a (4S)- 2,3-dehydroflavan-3,4-diol + H2O
Mass and charge balanced.
Compounds:
- 2-oxoglutarate (MNXM1368744; chebi:16810), C5H4O5, charge -2, SMILES O=C([O-])CCC(=O)C(=O)[O-]
- O2 (MNXM735438; chebi:15379), O2, charge 0, SMILES O=O
- a (2R,3S,4S)-leucoanthocyanidin (MNXM738692; metacycM:CPD-11512), C15H5O3*9, charge 0, SMILES [*]C1=C([*])C([*])=C([C@H]2OC3=C(C([*])=C([*])C([*])=C3[*])[C@H](O)[C@@H]2O)C([*])=C1[*]
- CO2 (MNXM13; chebi:16526), CO2, charge 0, SMILES O=C=O
- succinate (MNXM25; chebi:30031), C4H4O4, charge -2, SMILES O=C([O-])CCC(=O)[O-]
- a (4S)- 2,3-dehydroflavan-3,4-diol (MNXM743802; metacycM:CPD-19723), C15H3O3*9, charge 0, SMILES [*]C1=C([*])C([*])=C(C2=C(O)[C@@H](O)C3=C([*])C([*])=C([*])C([*])=C3O2)C([*])=C1[*]
- H2O (WATER; mnx:WATER), H2O, charge 0, SMILES [H]O[H]
EC numbers: 1.14.20.4 (anthocyanidin synthase)

The same reaction in each source database:
- MetaCyc RXN-18348: a (2R,3S,4S)-leucoanthocyanidin + 2-oxoglutarate + dioxygen => a (4S)- 2,3-dehydroflavan-3,4-diol + succinate + CO2 + H2O
